Operon: yfhM-pbpC
Species: Escherichia coli K-12 MG1655
Database: RegulonDB 14.5
Location: 2645013-2652287, reverse strand
Promoter sequences: the transcription start is the capital letter

Genes in order:
1. yfhM (b2520): α2-macroglobulin
2. pbpC (b2519): peptidoglycan glycosyltransferase PbpC

Transcription units:
- yfhM, pbpC, from promoter yfhMp, start -37 from yfhM, sequence cggattgtatgggcgtgatactgaattacataacgtaaattctcacgcataataattattCgacgttgctaacgggccatt. Weak evidence.
